iCstr1197FB23 (BioModels MODEL2304270003): Biosynthesis of various antibiotics
Organism: Corynebacterium striatum
1 reaction and 1 gene.

1. Serine O-acetyltransferase (SERAT), EC 2.3.1.30
   Acetyl-CoA + L-Serine ⇌ O-Acetyl-L-serine + CoA  (default)
   Genes: I6J27_05395
   Rhea 24560, 24561; KEGG R00586; MetaNetX MNXR104275